Organism: Homo sapiens

## Subunits
Beta-2 adrenergic receptor (ADRB2, UniProt P07550). Beta-adrenergic receptors mediate the catecholamine- induced activation of adenylate cyclase through the action of G proteins. The beta-2-adrenergic receptor binds epinephrine with an approximately 30-fold greater affinity than it does norepinephrine
Calcium-activated potassium channel subunit alpha-1 (KCNMA1, UniProt Q12791). Potassium channel activated by both membrane depolarization or increase in cytosolic Ca(2+) that mediates export of K(+). It is also activated by the concentration of cytosolic Mg(2+). Its activation dampens the excitatory events that elevate the cytosolic Ca(2+) concentration and/or depolarize the cell membrane. It therefore contributes to repolarization of the membrane potential. Plays a key role in controlling excitability in a number of systems, such as regulation of the contraction of smooth muscle, the tuning of hair cells in the cochlea, regulation of transmitter release, and innate immunity. In smooth muscles, its activation by high level of Ca(2+), caused by ryanodine receptors in the sarcoplasmic reticulum, regulates the membrane potential. In cochlea cells, its number and kinetic properties partly determine the characteristic frequency of each hair cell and thereby helps to establish a tonotopic map. Kinetics of KCNMA1 channels are determined by alternative splicing, phosphorylation status and its combination with modulating beta subunits. Highly sensitive to both iberiotoxin (IbTx) and charybdotoxin (CTX)

Enzyme or complex: BKCA-beta2AR complex